Slc12a3 (MGI:MGI:108114)
GO-CAM causal activity model. Organism: Mus musculus.

Other statements:
- Slc12a3 (located in apical plasma membrane (part of distal convoluted tubule)) [direct assay: PMID 21397062]
- Slc12a3 (located in apical plasma membrane (part of epithelial cell)) [direct assay: PMID 11423561]
- Slc12a3 (located in apical plasma membrane (part of loop of Henle distal straight tubule)) [direct assay: PMID 21397062]
- Slc12a3 (located in apical plasma membrane) [sequence orthology: GO_REF:0000008]